mycolate biosynthesis (MetaCyc pathway; reactions matched in BKMS-react) (part 2 of 2)

87. cis-delta19-C38:1-[acp] + NAD+ = trans-delta2-cis-delta19-C38:2-[acp] + NADH + H+
   enzyme: meromycolic acid enoyl-[acyl-carrier-protein] reductase (EC 1.3.1.118)
   note: natural substrates
   ids: MetaCyc RXN1G-1130
88. cis,cis-delta15,33-3-hydroxy C52:2-[acp] + NADP+ = cis,cis-delta15,33-3-oxo-C52:2-[acp] + NADPH + H+
   enzyme:  (EC 1.1.1.M9)
   note: natural substrates
   ids: MetaCyc RXN1G-1247
89. cis,cis-delta15,33-3-hydroxy C52:2-[acp] = trans-delta2-cis,cis-delta15,33-C52:3-[acp] + H2O
   enzyme:  (EC 4.2.1.M2)
   note: natural substrates
   ids: MetaCyc RXN1G-1278
90. cis,cis-delta11,23-3-hydroxyC42:2-[acp] = trans-delta2-cis,cis-delta11,23-C42:3-[acp] + H2O
   enzyme:  (EC 4.2.1.M1)
   note: natural substrates
   ids: MetaCyc RXN1G-127
91. cis,cis-delta11,23-3-hydroxyC42:2-[acp] + NADP+ = cis,cis-delta11,23-3-oxo-C42:2-[acp] + NADPH + H+
   enzyme:  (EC 1.1.1.M9)
   note: natural substrates
   ids: MetaCyc RXN1G-637
92. cis,cis-delta15,33-C52:2-[acp] + NAD+ = trans-delta2-cis,cis-delta15,33-C52:3-[acp] + NADH + H+
   enzyme: meromycolic acid enoyl-[acyl-carrier-protein] reductase (EC 1.3.1.118)
   note: natural substrates
   ids: MetaCyc RXN1G-1325
93. cis-delta9-C28:1-[acp] + NAD+ = trans-delta2-cis-delta9-C28:2-[acp] + NADH + H+
   enzyme: meromycolic acid enoyl-[acyl-carrier-protein] reductase (EC 1.3.1.118)
   note: natural substrates
   ids: MetaCyc RXN1G-285
94. C78-alpha-mycolate-[pks13] + D-mannopyranosyl-1-phosphoheptaprenol = 6-O-mycolyl-beta-D-mannopyranosyl-1-phosphoheptaprenol + polyketide synthase PKS13
   enzyme: no enzyme assigned
   note: natural substrates, generic, polymer, protein
   ids: MetaCyc RXN1G-288
95. C85-cis-methoxy-mycolate-[pks13] + D-mannopyranosyl-1-phosphoheptaprenol = 6-O-cis-methoxy-mycolyl-beta-D-mannopyranosyl-1-phosphoheptaprenol + polyketide synthase PKS13
   enzyme: no enzyme assigned
   note: natural substrates, generic, polymer, protein
   ids: MetaCyc RXN1G-289
96. C86-trans-methoxy-mycolate-[pks13] + D-mannopyranosyl-1-phosphoheptaprenol = 6-O-trans-methoxy-mycolyl-beta-D-mannopyranosyl-1-phosphoheptaprenol + polyketide synthase PKS13
   enzyme: no enzyme assigned
   note: natural substrates, generic, polymer, protein
   ids: MetaCyc RXN1G-290
97. C86-cis-keto-mycolate-[pks13] + D-mannopyranosyl-1-phosphoheptaprenol = 6-O-cis-keto-mycolyl-beta-D-mannopyranosyl-1-phosphoheptaprenol + polyketide synthase PKS13
   enzyme: no enzyme assigned
   note: natural substrates, generic, polymer, protein
   ids: MetaCyc RXN1G-291
98. C87-trans-keto-mycolate-[pks13] + D-mannopyranosyl-1-phosphoheptaprenol = 6-O-trans-keto-mycolyl-beta-D-mannopyranosyl-1-phosphoheptaprenol + polyketide synthase PKS13
   enzyme: no enzyme assigned
   note: natural substrates, generic, polymer, protein
   ids: MetaCyc RXN1G-292
99. cis-delta11-3-hydroxyC30:1-[acp] + NADP+ = cis-delta11-3-oxo-C30:1-[acp] + NADPH + H+
   enzyme:  (EC 1.1.1.M9)
   note: natural substrates
   ids: MetaCyc RXN1G-163
100. cis-delta11-3-hydroxyC30:1-[acp] = trans-delta2-cis-delta11-C30:2-[acp] + H2O
   enzyme:  (EC 4.2.1.M1)
   note: natural substrates
   ids: MetaCyc RXN1G-188
101. mycobacterial arabinogalactan + alpha, alpha'-trehalose 6-alpha-mycolate = mycolyl-arabinogalactan-peptidoglycan complex + alpha,alpha-trehalose
   enzyme:  (EC 2.3.1)
   note: natural substrates, polymer
   ids: MetaCyc RXN1G-1633
102. mycobacterial arabinogalactan + trehalose-cis-methoxy-mono-mycolate = arabinogalactan-cis-methoxy-mycolate + alpha,alpha-trehalose
   enzyme:  (EC 2.3.1)
   note: natural substrates, polymer
   ids: MetaCyc RXN1G-1634
103. mycobacterial arabinogalactan + trehalose-trans-methoxy-mono-mycolate = arabinogalactan-trans-methoxy-mycolate + alpha,alpha-trehalose
   enzyme:  (EC 2.3.1)
   note: natural substrates, polymer
   ids: MetaCyc RXN1G-1635
104. mycobacterial arabinogalactan + trehalose-cis-keto-mono-mycolate = arabinogalactan-cis-keto-mycolate + alpha,alpha-trehalose
   enzyme:  (EC 2.3.1)
   note: natural substrates, polymer
   ids: MetaCyc RXN1G-1636
105. mycobacterial arabinogalactan + trehalose-trans-keto-mono-mycolate = arabinogalactan-trans-keto-mycolate + alpha,alpha-trehalose
   enzyme:  (EC 2.3.1)
   note: natural substrates, polymer
   ids: MetaCyc RXN1G-1637
106. (5Z)-tetracos-5-enoyl-[acp] + NAD+ = (2E,5Z)-tetracosa-2,5-dienoyl-[acp] + NADH + H+
   enzyme: meromycolic acid enoyl-[acyl-carrier-protein] reductase (EC 1.3.1.118)
   note: natural substrates
   ids: MetaCyc RXN1G-171
107. cis,cis-delta7,19-C38:2-[acp] + NAD+ = trans-delta2-cis-cis-delta7-19-C38:3-[acp] + NADH + H+
   enzyme: meromycolic acid enoyl-[acyl-carrier-protein] reductase (EC 1.3.1.118)
   note: natural substrates
   ids: MetaCyc RXN1G-339
108. cis,cis-delta5,23-3-hydroxyC42:2-[acp] + NADP+ = cis,cis-delta5,23-3-oxo-C42:2-[acp] + NADPH + H+
   enzyme:  (EC 1.1.1.M9)
   note: natural substrates
   ids: MetaCyc RXN1G-182
109. cis,cis-delta5,23-3-hydroxyC42:2-[acp] = trans-delta2-cis,cis-delta5,23-C42:3-[acp] + H2O
   enzyme:  (EC 4.2.1.M1)
   note: natural substrates
   ids: MetaCyc RXN1G-214
110. cis,cis-delta17,35-3-hydroxyC54:2-[acp] + NADP+ = cis,cis-delta17,35-3-oxo-C54:2-[acp] + NADPH + H+
   enzyme:  (EC 1.1.1.M9)
   note: natural substrates
   ids: MetaCyc RXN1G-184
111. cis,cis-delta17,35-3-hydroxyC54:2-[acp] = trans-delta2-cis,cis-delta17,35-C54:3-[acp] + H2O
   enzyme:  (EC 4.2.1.M2)
   note: natural substrates
   ids: MetaCyc RXN1G-220
112. cis,cis-delta5,17-C36:2-[acp] + NAD+ = trans-delta2-cis,cis-5,17-C36:3-[acp] + NADH + H+
   enzyme: meromycolic acid enoyl-[acyl-carrier-protein] reductase (EC 1.3.1.118)
   note: natural substrates
   ids: MetaCyc RXN1G-193
113. cis,cis-delta11,23-C42:2-[acp] + NAD+ = trans-delta2-cis,cis-delta11,23-C42:3-[acp] + NADH + H+
   enzyme: meromycolic acid enoyl-[acyl-carrier-protein] reductase (EC 1.3.1.118)
   note: natural substrates
   ids: MetaCyc RXN1G-196
114. cis,cis-delta13,25-3-hydroxyC44:2-[acp] + NADP+ = cis,cis-delta13,25-3-oxo-C44:2-[acp] + NADPH + H+
   enzyme:  (EC 1.1.1.M9)
   note: natural substrates
   ids: MetaCyc RXN1G-203
115. cis,cis-delta13,25-3-hydroxyC44:2-[acp] = trans-delta2-cis,cis-delta13,25-C44:3-[acp] + H2O
   enzyme:  (EC 4.2.1.M1)
   note: natural substrates
   ids: MetaCyc RXN1G-294
116. cis-delta11-C30:1-[acp] + NAD+ = trans-delta2-cis-delta11-C30:2-[acp] + NADH + H+
   enzyme: meromycolic acid enoyl-[acyl-carrier-protein] reductase (EC 1.3.1.118)
   note: natural substrates
   ids: MetaCyc RXN1G-210
117. (7Z)-hexacos-7-enoyl-[acp] + NAD+ = (2E,7Z)-hexacosa-2,7-dienoyl-[acp] + NADH + H+
   enzyme: meromycolic acid enoyl-[acyl-carrier-protein] reductase (EC 1.3.1.118)
   note: natural substrates
   ids: MetaCyc RXN1G-37
118. cis-delta9-3-hydroxyC28:1-[acp] + NADP+ = (9Z)-3-oxooctacos-9-enoyl-[acp] + NADPH + H+
   enzyme:  (EC 1.1.1.M9)
   note: natural substrates
   ids: MetaCyc RXN1G-240
119. cis-delta9-3-hydroxyC28:1-[acp] = trans-delta2-cis-delta9-C28:2-[acp] + H2O
   enzyme:  (EC 4.2.1.M1)
   note: natural substrates
   ids: MetaCyc RXN1G-266
120. cis,cis-delta5,23-C42:2-[acp] + NAD+ = trans-delta2-cis,cis-delta5,23-C42:3-[acp] + NADH + H+
   enzyme: meromycolic acid enoyl-[acyl-carrier-protein] reductase (EC 1.3.1.118)
   note: natural substrates
   ids: MetaCyc RXN1G-248
121. cis,cis-delta9,21-3-hydroxyC40:2-[acp] + NADP+ = cis,cis-delta9,21-3-oxo-C40:2-[acp] + NADPH + H+
   enzyme:  (EC 1.1.1.M9)
   note: natural substrates
   ids: MetaCyc RXN1G-252
122. cis,cis-delta9,21-3-hydroxyC40:2-[acp] = trans-delta2-cis,cis-9,21-C40:3-[acp] + H2O
   enzyme:  (EC 4.2.1.M1)
   note: natural substrates
   ids: MetaCyc RXN1G-309
123. cis,cis-delta19-37-C56:2-[acp] + NAD+ = trans-delta2-cis,cis-delta19,37-C56:3-[acp] + NADH + H+
   enzyme: meromycolic acid enoyl-[acyl-carrier-protein] reductase (EC 1.3.1.118)
   note: natural substrates
   ids: MetaCyc RXN1G-471
124. cis-delta13-3-hydroxyC32:1-[acp] + NADP+ = cis-delta13-3-oxo-C32:1-[acp] + NADPH + H+
   enzyme:  (EC 1.1.1.M9)
   note: natural substrates
   ids: MetaCyc RXN1G-260
125. cis-delta13-3-hydroxyC32:1-[acp] = trans-delta2-cis-delta13-C32:2-[acp] + H2O
   enzyme:  (EC 4.2.1.M1)
   note: natural substrates
   ids: MetaCyc RXN1G-279
126. cis,cis-delta7,19-3-hydroxyC38:2-[acp] + NADP+ = cis,cis-delta7,19-3-oxo-C38:2-[acp] + NADPH + H+
   enzyme:  (EC 1.1.1.M9)
   note: natural substrates
   ids: MetaCyc RXN1G-262
127. cis,cis-delta7,19-3-hydroxyC38:2-[acp] = trans-delta2-cis-cis-delta7-19-C38:3-[acp] + H2O
   enzyme:  (EC 4.2.1.M1)
   note: natural substrates
   ids: MetaCyc RXN1G-308
128. (3R,5Z)-3-hydroxytetracos-5-enoyl-[acp] = (2E,5Z)-tetracosa-2,5-dienoyl-[acp] + H2O
   enzyme:  (EC 4.2.1.M1)
   note: natural substrates
   ids: MetaCyc RXN1G-27
129. (3R,5Z)-3-hydroxytetracos-5-enoyl-[acp] + NADP+ = (5Z)-3-oxotetracos-5-enoyl-[acp] + NADPH + H+
   enzyme:  (EC 1.1.1.M9)
   note: natural substrates
   ids: MetaCyc RXN1G-72
130. cis,cis-delta17,35-C54:2-[acp] + NAD+ = trans-delta2-cis,cis-delta17,35-C54:3-[acp] + NADH + H+
   enzyme: meromycolic acid enoyl-[acyl-carrier-protein] reductase (EC 1.3.1.118)
   note: natural substrates
   ids: MetaCyc RXN1G-276
131. cis-delta21-3-hydroxyC40:1-[acp] + NADP+ = cis-delta21-3-oxo-C40:1-[acp] + NADPH + H+
   enzyme:  (EC 1.1.1.M9)
   note: natural substrates
   ids: MetaCyc RXN1G-287
132. cis-delta21-3-hydroxyC40:1-[acp] = trans-delta2-cis-delta21-C40:2-[acp] + H2O
   enzyme:  (EC 4.2.1.M1)
   note: natural substrates
   ids: MetaCyc RXN1G-355
133. cis-delta13-C32:1-[acp] + NAD+ = trans-delta2-cis-delta13-C32:2-[acp] + NADH + H+
   enzyme: meromycolic acid enoyl-[acyl-carrier-protein] reductase (EC 1.3.1.118)
   note: natural substrates
   ids: MetaCyc RXN1G-299
134. (3R)-3-hydroxyicosanoyl-[acp] = (2E)-icos-2-enoyl-[acp] + H2O
   enzyme: 3-hydroxyacyl-[acyl-carrier-protein] dehydratase (EC 4.2.1.59) [Homo sapiens FASN, HTD2; Mus musculus Fasn; Saccharomyces cerevisiae S288C FAS1; Escherichia coli K-12 fabA, fabZ; Arabidopsis thaliana MTHD; Bacillus subtilis subsp. subtilis str. 168 fabZ]
   note: natural substrates
   ids: MetaCyc RXN1G-320
135. (3R)-3-hydroxyicosanoyl-[acp] + NADP+ = 3-oxoicosanoyl-[acp] + NADPH + H+
   enzyme: 3-oxoacyl-[acyl-carrier-protein] reductase (EC 1.1.1.100) [Homo sapiens CBR4, FASN; Mus musculus Cbr4, Fasn; Saccharomyces cerevisiae S288C OAR1, FAS2; Escherichia coli K-12 fabG; Arabidopsis thaliana At1g24360; Bacillus subtilis subsp. subtilis str. 168 fabG]
   note: natural substrates
   ids: MetaCyc RXN1G-349
136. cis,cis-delta13,25-C44:2-[acp] + NAD+ = trans-delta2-cis,cis-delta13,25-C44:3-[acp] + NADH + H+
   enzyme: meromycolic acid enoyl-[acyl-carrier-protein] reductase (EC 1.3.1.118)
   note: natural substrates
   ids: MetaCyc RXN1G-337
137. cis-delta15-3-hydroxyC34:1-[acp] + NADP+ = cis-delta15-3-oxo-C34:1-[acp] + NADPH + H+
   enzyme:  (EC 1.1.1.M9)
   note: natural substrates
   ids: MetaCyc RXN1G-358
138. cis-delta15-3-hydroxyC34:1-[acp] = trans-delta2-cis-delta15-C34:2-[acp] + H2O
   enzyme:  (EC 4.2.1.M1)
   note: natural substrates
   ids: MetaCyc RXN1G-377
139. cis,cis-delta21,39-C58:2-[acp] + NAD+ = trans-delta2-cis,cis-delta21,39-C58:3-[acp] + NADH + H+
   enzyme: meromycolic acid enoyl-[acyl-carrier-protein] reductase (EC 1.3.1.118)
   note: natural substrates
   ids: MetaCyc RXN1G-679
140. (3R)-3-hydroxydocosanoyl-[acp] = (2E)-docos-2-enoyl-[acp] + H2O
   enzyme:  (EC 4.2.1.M1)
   note: natural substrates
   ids: MetaCyc RXN1G-363
141. (3R)-3-hydroxydocosanoyl-[acp] + NADP+ = 3-oxodocosanoyl-[acp] + NADPH + H+
   enzyme: 3-oxoacyl-[acyl-carrier-protein] reductase (EC 1.1.1.100) [Homo sapiens CBR4, FASN; Mus musculus Cbr4, Fasn; Saccharomyces cerevisiae S288C OAR1, FAS2; Escherichia coli K-12 fabG; Arabidopsis thaliana At1g24360; Bacillus subtilis subsp. subtilis str. 168 fabG]
   note: natural substrates
   ids: MetaCyc RXN1G-469
142. (3R,7Z)-3-hydroxyhexacos-7-enoyl-[acp] + NADP+ = (7Z)-3-oxohexacos-7-enoyl-[acp] + NADPH + H+
   enzyme:  (EC 1.1.1.M9)
   note: natural substrates
   ids: MetaCyc RXN1G-364
143. (3R,7Z)-3-hydroxyhexacos-7-enoyl-[acp] = (2E,7Z)-hexacosa-2,7-dienoyl-[acp] + H2O
   enzyme:  (EC 4.2.1.M1)
   note: natural substrates
   ids: MetaCyc RXN1G-420
144. cis,cis-delta7,25-3-hydroxyC44:2-[acp] + NADP+ = cis,cis-delta7,25-3-oxo-C44:2-[acp] + NADPH + H+
   enzyme:  (EC 1.1.1.M9)
   note: natural substrates
   ids: MetaCyc RXN1G-384
145. cis,cis-delta7,25-3-hydroxyC44:2-[acp] = trans-delta2-cis,cis-delta7,25-C44:3-[acp] + H2O
   enzyme:  (EC 4.2.1.M1)
   note: natural substrates
   ids: MetaCyc RXN1G-425
146. arachidoyl-[acp] + NAD+ = (2E)-icos-2-enoyl-[acp] + NADH + H+
   enzyme: enoyl-[acyl-carrier-protein] reductase (NADH) (EC 1.3.1.9) [Saccharomyces cerevisiae S288C FAS1; Escherichia coli K-12 fabI; Arabidopsis thaliana MOD1; Bacillus subtilis subsp. subtilis str. 168 fabI]
   note: natural substrates
   ids: MetaCyc RXN1G-395
147. cis-delta15-C34:1-[acp] + NAD+ = trans-delta2-cis-delta15-C34:2-[acp] + NADH + H+
   enzyme: meromycolic acid enoyl-[acyl-carrier-protein] reductase (EC 1.3.1.118)
   note: natural substrates
   ids: MetaCyc RXN1G-396
148. cis,cis-delta5,17-3-hydroxyC36:2[acp] + NADP+ = cis,cis-delta5,17-3-oxo-C36:2-[acp] + NADPH + H+
   enzyme:  (EC 1.1.1.M9)
   note: natural substrates
   ids: MetaCyc RXN1G-408
149. cis,cis-delta5,17-3-hydroxyC36:2[acp] = trans-delta2-cis,cis-5,17-C36:3-[acp] + H2O
   enzyme:  (EC 4.2.1.M1)
   note: natural substrates
   ids: MetaCyc RXN1G-464
150. cis,cis-delta19,37-3-hydroxy-C56:2-[acp] + NADP+ = cis,cis-delta19,37-3-oxo-C56:2-[acp] + NADPH + H+
   enzyme:  (EC 1.1.1.M9)
   note: natural substrates
   ids: MetaCyc RXN1G-409
151. cis,cis-delta19,37-3-hydroxy-C56:2-[acp] = trans-delta2-cis,cis-delta19,37-C56:3-[acp] + H2O
   enzyme:  (EC 4.2.1.M2)
   note: natural substrates
   ids: MetaCyc RXN1G-440
152. ATP + cerotoyl-CoA + hydrogencarbonate = 2-carboxycerotoyl-CoA + ADP + phosphate + H+
   enzyme: propionyl-CoA carboxylase (EC 6.4.1.3) [Homo sapiens PCCA, PCCB; Mus musculus Pcca, Pccb; Bacillus subtilis subsp. subtilis str. 168 yqjD]
   note: natural substrates
   ids: MetaCyc RXN1G-4355
153. cis,cis-delta7,25-C44:2-[acp] + NAD+ = trans-delta2-cis,cis-delta7,25-C44:3-[acp] + NADH + H+
   enzyme: meromycolic acid enoyl-[acyl-carrier-protein] reductase (EC 1.3.1.118)
   note: natural substrates
   ids: MetaCyc RXN1G-468
154. cis,cis-delta15,27-3-hydroxyC46:2-[acp] + NADP+ = cis,cis-delta15,27-3-oxo-C46:2-[acp] + NADPH + H+
   enzyme:  (EC 1.1.1.M9)
   note: natural substrates
   ids: MetaCyc RXN1G-481
155. cis,cis-delta15,27-3-hydroxyC46:2-[acp] = trans-delta2-cis,cis-delta15,27-C46:3-[acp] + H2O
   enzyme:  (EC 4.2.1.M2)
   note: natural substrates
   ids: MetaCyc RXN1G-554
156. (3R)-3-hydroxytetracosanoyl-[acp domain within a fatty acid synthase] + NADP+ = 3-oxotetracosanoyl-[acp domain within a fatty acid synthase] + NADPH + H+
   enzyme: fatty-acyl-CoA synthase system (EC 2.3.1.86) [Saccharomyces cerevisiae S288C FAS1, FAS2]
   note: natural substrates, protein
   ids: MetaCyc RXN1G-508
157. (3R)-3-hydroxytetracosanoyl-[acp domain within a fatty acid synthase] = (2E)-tetracos-2-enoyl-[acp domain within a fatty acid synthase] + H2O
   enzyme: fatty-acyl-CoA synthase system (EC 2.3.1.86) [Saccharomyces cerevisiae S288C FAS1, FAS2]
   note: natural substrates, protein
   ids: MetaCyc RXN1G-517
158. cis,cis-delta9,21-C40:2-[acp] + NAD+ = trans-delta2-cis,cis-9,21-C40:3-[acp] + NADH + H+
   enzyme: meromycolic acid enoyl-[acyl-carrier-protein] reductase (EC 1.3.1.118)
   note: natural substrates
   ids: MetaCyc RXN1G-509
159. cis,cis-delta15,27-C46:2-[acp] + NAD+ = trans-delta2-cis,cis-delta15,27-C46:3-[acp] + NADH + H+
   enzyme: meromycolic acid enoyl-[acyl-carrier-protein] reductase (EC 1.3.1.118)
   note: natural substrates
   ids: MetaCyc RXN1G-607
160. cis,cis-delta9,27-3-hydroxyC46:2-[acp] + NADP+ = cis,cis-delta9,27-3-oxo-C46:2-[acp] + NADPH + H+
   enzyme:  (EC 1.1.1.M9)
   note: natural substrates
   ids: MetaCyc RXN1G-613
161. cis,cis-delta9,27-3-hydroxyC46:2-[acp] = trans-delta2-cis,cis-delta9,27-C46:3-[acp] + H2O
   enzyme:  (EC 4.2.1.M2)
   note: natural substrates
   ids: MetaCyc RXN1G-645
162. cis,cis-delta21,39-3-hydroxyC58:2-[acp] + NADP+ = cis,cis-delta21,39-3-oxo-C58:2-[acp] + NADPH + H+
   enzyme:  (EC 1.1.1.M9)
   note: natural substrates
   ids: MetaCyc RXN1G-617
163. cis,cis-delta21,39-3-hydroxyC58:2-[acp] = trans-delta2-cis,cis-delta21,39-C58:3-[acp] + H2O
   enzyme:  (EC 4.2.1.M2)
   note: natural substrates
   ids: MetaCyc RXN1G-648
164. cis,cis-delta9,27-C46:2-[acp] + NAD+ = trans-delta2-cis,cis-delta9,27-C46:3-[acp] + NADH + H+
   enzyme: meromycolic acid enoyl-[acyl-carrier-protein] reductase (EC 1.3.1.118)
   note: natural substrates
   ids: MetaCyc RXN1G-686
165. cis,cis-delta17,29-3-hydroxyC48:2-[acp] + NADP+ = cis,cis-delta17,29-3-oxo-C48:2-[acp] + NADPH + H+
   enzyme:  (EC 1.1.1.M9)
   note: natural substrates
   ids: MetaCyc RXN1G-717
166. cis,cis-delta17,29-3-hydroxyC48:2-[acp] = trans-delta2-cis,cis-delta17,29-C48:3-[acp] + H2O
   enzyme:  (EC 4.2.1.M2)
   note: natural substrates
   ids: MetaCyc RXN1G-760
167. 6-O-mycolyl-beta-D-mannopyranosyl-1-phosphoheptaprenol + alpha,alpha-trehalose 6-phosphate = 6-O-alpha-mycolyl-trehalose 6-phosphate + D-mannopyranosyl-1-phosphoheptaprenol
   enzyme: no enzyme assigned
   note: natural substrates
   ids: MetaCyc RXN1G-807
168. 6-O-cis-methoxy-mycolyl-beta-D-mannopyranosyl-1-phosphoheptaprenol + alpha,alpha-trehalose 6-phosphate = 6-O-cis-methoxy-mycolyl-trehalose 6-phosphate + D-mannopyranosyl-1-phosphoheptaprenol
   enzyme: no enzyme assigned
   note: natural substrates
   ids: MetaCyc RXN1G-808
169. 6-O-trans-methoxy-mycolyl-beta-D-mannopyranosyl-1-phosphoheptaprenol + alpha,alpha-trehalose 6-phosphate = 6-O-trans-methoxy-mycolyl-trehalose 6-phosphate + D-mannopyranosyl-1-phosphoheptaprenol
   enzyme: no enzyme assigned
   note: natural substrates
   ids: MetaCyc RXN1G-809
170. 6-O-cis-keto-mycolyl-beta-D-mannopyranosyl-1-phosphoheptaprenol + alpha,alpha-trehalose 6-phosphate = 6-O-cis-keto-mycolyl-trehalose 6-phosphate + D-mannopyranosyl-1-phosphoheptaprenol
   enzyme: no enzyme assigned
   note: natural substrates
   ids: MetaCyc RXN1G-810
171. 6-O-trans-keto-mycolyl-beta-D-mannopyranosyl-1-phosphoheptaprenol + alpha,alpha-trehalose 6-phosphate = 6-O-trans-keto-mycolyl-trehalose 6-phosphate + D-mannopyranosyl-1-phosphoheptaprenol
   enzyme: no enzyme assigned
   note: natural substrates
   ids: MetaCyc RXN1G-811
172. cis,cis-delta17,29-C48:2-[acp] + NAD+ = trans-delta2-cis,cis-delta17,29-C48:3-[acp] + NADH + H+
   enzyme: meromycolic acid enoyl-[acyl-carrier-protein] reductase (EC 1.3.1.118)
   note: natural substrates
   ids: MetaCyc RXN1G-820
173. cis,cis-delta11,29-3-hydroxy C48:2-[acp] + NADP+ = cis,cis-delta11,29-3-oxo-C48:2-[acp] + NADPH + H+
   enzyme:  (EC 1.1.1.M9)
   note: natural substrates
   ids: MetaCyc RXN1G-853
174. cis,cis-delta11,29-3-hydroxy C48:2-[acp] = trans-delta2-cis,cis-delta11,29-C48:3-[acp] + H2O
   enzyme:  (EC 4.2.1.M2)
   note: natural substrates
   ids: MetaCyc RXN1G-884
175. cis-delta17-3-hydroxyC36:1-[acp] + NADP+ = cis-delta17-3-oxo-C36:1-[acp] + NADPH + H+
   enzyme:  (EC 1.1.1.M9)
   note: natural substrates
   ids: MetaCyc RXN1G-881
176. cis-delta17-3-hydroxyC36:1-[acp] = trans-delta2-cis-delta17-C36:2-[acp] + H2O
   enzyme:  (EC 4.2.1.M1)
   note: natural substrates
   ids: MetaCyc RXN1G-912
177. trans-delta20-39-oxo-40-methyl-C60:1-[acp] = trans-keto-C61-meroacyl-[acp]
   enzyme: no enzyme assigned
   note: natural substrates, generic
   ids: MetaCyc RXN1G-3667
178. cis-methoxy-C59-meroacyl-[acp] + ATP + H2O = cis-methoxy-C59-meroacyl-adenylate + diphosphate + soluble [acyl-carrier protein]
   enzyme:  (EC 6.2.1)
   note: natural substrates, generic, protein
   ids: MetaCyc RXN1G-4140
179. trans-methoxy-C60-meroacyl-[acp] + ATP + H2O = trans-methoxy-C60-meroacyl-adenylate + diphosphate + soluble [acyl-carrier protein]
   enzyme:  (EC 6.2.1)
   note: natural substrates, generic, protein
   ids: MetaCyc RXN1G-4141
180. cis-keto-C60-meroacyl-[acp] + ATP + H2O = cis-keto-C60-meroacyl-adenylate + diphosphate + soluble [acyl-carrier protein]
   enzyme:  (EC 6.2.1)
   note: natural substrates, generic, protein
   ids: MetaCyc RXN1G-4142
181. C52-alpha-meroacyl-[acp] + ATP + H2O = C52-alpha-meroacyl-adenylate + diphosphate + soluble [acyl-carrier protein]
   enzyme:  (EC 6.2.1)
   note: natural substrates, generic, protein
   ids: MetaCyc RXN1G-3993
182. C52-alpha-meroacyl-adenylate + 2-carboxycerotoyl-CoA + polyketide synthase PKS13 = 3-oxo-C78-alpha-mycolate-[pks13] + AMP + coenzyme A + CO2
   enzyme:  (EC 2.3.1)
   note: natural substrates, generic, polymer, protein
   ids: MetaCyc RXN1G-181
183. trans-methoxy-C60-meroacyl-adenylate + 2-carboxycerotoyl-CoA + polyketide synthase PKS13 = 3-oxo-C86-trans-methoxy-mycolate-[pks13] + CO2 + coenzyme A + AMP
   enzyme:  (EC 2.3.1)
   note: natural substrates, generic, polymer, protein
   ids: MetaCyc RXN1G-295
184. cis-keto-C60-meroacyl-adenylate + 2-carboxycerotoyl-CoA + polyketide synthase PKS13 = 3-oxo-C86-cis-keto-mycolate-[pks13] + CO2 + coenzyme A + AMP
   enzyme:  (EC 2.3.1)
   note: natural substrates, generic, polymer, protein
   ids: MetaCyc RXN1G-296
185. trans-keto-C61-meroacyl-adenylate + 2-carboxycerotoyl-CoA + polyketide synthase PKS13 = 3-oxo-C87-trans-keto-mycolate-[pks13] + CO2 + coenzyme A + AMP
   enzyme:  (EC 2.3.1)
   note: natural substrates, generic, polymer, protein
   ids: MetaCyc RXN1G-297
186. cis-methoxy-C59-meroacyl-adenylate + 2-carboxycerotoyl-CoA + polyketide synthase PKS13 = 3-oxo-C85-cis-methoxy-mycolate-[pks13] + coenzyme A + AMP + CO2
   enzyme:  (EC 2.3.1)
   note: natural substrates, generic, polymer, protein
   ids: MetaCyc RXN1G-98
187. trans-delta2-cis-delta21-C40:2-[acp] = cis,cis-delta3,21-C40:2-[acp]
   enzyme: trans-2-decenoyl-[acyl-carrier protein] isomerase (EC 5.3.3.14) [Escherichia coli K-12 fabA]
   note: natural substrates
   ids: MetaCyc RXN1G-53
188. trans-delta2-cis-delta15-C34:2-[acp] = cis,cis-delta3,15-C34:2-[acp]
   enzyme: trans-2-decenoyl-[acyl-carrier protein] isomerase (EC 5.3.3.14) [Escherichia coli K-12 fabA]
   note: natural substrates
   ids: MetaCyc RXN1G-674
189. (2E)-docos-2-enoyl-[acp] = (3Z)-docos-3-enoyl-[acp]
   enzyme: trans-2-decenoyl-[acyl-carrier protein] isomerase (EC 5.3.3.14) [Escherichia coli K-12 fabA]
   note: natural substrates
   ids: MetaCyc RXN1G-30
190. 6-O-alpha-mycolyl-trehalose 6-phosphate + H2O = alpha, alpha'-trehalose 6-alpha-mycolate + phosphate
   enzyme: trehalose-phosphatase (EC 3.1.3.12) [Saccharomyces cerevisiae S288C TPS2; Escherichia coli K-12 otsB; Arabidopsis thaliana TPPA, TPPB, TPPC, TPPD, TPPE, TPPF, TPPG, TPPH, TPPI, TPPJ]
   note: natural substrates
   ids: MetaCyc RXN1G-1435
191. 6-O-cis-methoxy-mycolyl-trehalose 6-phosphate + H2O = trehalose-cis-methoxy-mono-mycolate + phosphate
   enzyme: trehalose-phosphatase (EC 3.1.3.12) [Saccharomyces cerevisiae S288C TPS2; Escherichia coli K-12 otsB; Arabidopsis thaliana TPPA, TPPB, TPPC, TPPD, TPPE, TPPF, TPPG, TPPH, TPPI, TPPJ]
   note: natural substrates
   ids: MetaCyc RXN1G-1436
192. 6-O-trans-methoxy-mycolyl-trehalose 6-phosphate + H2O = trehalose-trans-methoxy-mono-mycolate + phosphate
   enzyme: trehalose-phosphatase (EC 3.1.3.12) [Saccharomyces cerevisiae S288C TPS2; Escherichia coli K-12 otsB; Arabidopsis thaliana TPPA, TPPB, TPPC, TPPD, TPPE, TPPF, TPPG, TPPH, TPPI, TPPJ]
   note: natural substrates
   ids: MetaCyc RXN1G-1437
193. 6-O-cis-keto-mycolyl-trehalose 6-phosphate + H2O = trehalose-cis-keto-mono-mycolate + phosphate
   enzyme: trehalose-phosphatase (EC 3.1.3.12) [Saccharomyces cerevisiae S288C TPS2; Escherichia coli K-12 otsB; Arabidopsis thaliana TPPA, TPPB, TPPC, TPPD, TPPE, TPPF, TPPG, TPPH, TPPI, TPPJ]
   note: natural substrates
   ids: MetaCyc RXN1G-1438
194. 6-O-trans-keto-mycolyl-trehalose 6-phosphate + H2O = trehalose-trans-keto-mono-mycolate + phosphate
   enzyme: trehalose-phosphatase (EC 3.1.3.12) [Saccharomyces cerevisiae S288C TPS2; Escherichia coli K-12 otsB; Arabidopsis thaliana TPPA, TPPB, TPPC, TPPD, TPPE, TPPF, TPPG, TPPH, TPPI, TPPJ]
   note: natural substrates
   ids: MetaCyc RXN1G-1439
195. trans-keto-C61-meroacyl-[acp] + ATP + H2O = trans-keto-C61-meroacyl-adenylate + diphosphate + soluble [acyl-carrier protein]
   enzyme:  (EC 6.2.1)
   note: natural substrates, generic, protein
   ids: MetaCyc RXN1G-4143
196. ATP + alpha, alpha'-trehalose 6-alpha-mycolate + H2O = ADP + alpha, alpha'-trehalose 6-alpha-mycolate + phosphate + H+
   enzyme:  (EC 7.5.2)
   note: natural substrates
   ids: MetaCyc RXN1G-137
197. alpha, alpha'-trehalose 6-alpha-mycolate = alpha, alpha'-trehalose 6,6'-bismycolate + alpha,alpha-trehalose
   enzyme: trehalose O-mycolyltransferase (EC 2.3.1.122)
   note: natural substrates
   ids: MetaCyc RXN1G-874
198. trehalose-cis-methoxy-mono-mycolate = trehalose-cis-methoxy-di-mycolate + alpha,alpha-trehalose
   enzyme:  (EC 2.3.1)
   note: natural substrates
   ids: MetaCyc RXN1G-1149
199. ATP + trehalose-cis-methoxy-mono-mycolate + H2O = ADP + trehalose-cis-methoxy-mono-mycolate + phosphate + H+
   enzyme:  (EC 7.5.2)
   note: natural substrates
   ids: MetaCyc RXN1G-470
200. trehalose-trans-methoxy-mono-mycolate = trehalose-trans-methoxy-di-mycolate + alpha,alpha-trehalose
   enzyme:  (EC 2.3.1)
   note: natural substrates
   ids: MetaCyc RXN1G-1150
201. ATP + trehalose-trans-methoxy-mono-mycolate + H2O = ADP + trehalose-trans-methoxy-mono-mycolate + phosphate + H+
   enzyme:  (EC 7.5.2)
   note: natural substrates
   ids: MetaCyc RXN1G-472
202. trehalose-cis-keto-mono-mycolate = trehalose-cis-keto-di-mycolate + alpha,alpha-trehalose
   enzyme:  (EC 2.3.1)
   note: natural substrates
   ids: MetaCyc RXN1G-1151
203. ATP + trehalose-cis-keto-mono-mycolate + H2O = ADP + trehalose-cis-keto-mono-mycolate + phosphate + H+
   enzyme:  (EC 7.5.2)
   note: natural substrates
   ids: MetaCyc RXN1G-473
204. trehalose-trans-keto-mono-mycolate = trehalose-trans-keto-di-mycolate + alpha,alpha-trehalose
   enzyme:  (EC 2.3.1)
   note: natural substrates
   ids: MetaCyc RXN1G-1152
205. ATP + trehalose-trans-keto-mono-mycolate + H2O = ADP + trehalose-trans-keto-mono-mycolate + phosphate + H+
   enzyme:  (EC 7.5.2)
   note: natural substrates
   ids: MetaCyc RXN1G-474
Gene names in square brackets are Swiss-Prot proteins with that EC number.